Pathway figure: Pathogenic roles of NLRP3 inflammasome in liver diseases
Paper: Inflammasome: A Double-Edged Sword in Liver Diseases. Jingyun Luan, et al. Front Immunol. 2018;9:2201. PMC6167446, Figure 1
Possible Homo sapiens genes, matched automatically to the figure's text: TLR7, TLR4, TXNIP, NLRP3, IL1B

Caption: The pathogenic roles of NLRP3 inflammasome in liver diseases. Gut-derived PAMPs, such as lipopolysaccharide (LPS), activate nuclear factor kappa B (NF-κB) signaling pathway, promoting the expression of pro-IL-1β, and pro-IL-18. The NLRP3 inflammasome in the liver is activated by serious danger signals, such as cholesterol crystals, ethanol, and REO nanoparticles. Excessive alcohol consumption stimulates the generation of ROS, which facilitates the cleavage of TXNIP and contributes to assembly of NLRP3 inflammasome. The activation of NLRP3 inflammasome in response to HCV infection requires the recognition by Toll-like receptor-7 (TLR-7) and clathrin-mediated endocytosis. Pyroptosis features GSDMD pores on the membrane, allowing the release of IL-1β and IL-18 into the extracellular space. NLRP3 inflammasome cooperates with TNF-α and IL-17 contributing to the pathogenesis of liver fibrosis.
